stc1l (ZFIN:ZDB-GENE-040426-1521)
Organism: Danio rerio
Type: Gene Ontology causal activity model

Annotated activities:
- stc1l acts causally upstream of or within intracellular calcium ion homeostasis [mutant phenotype: PMID 19073903]
- stc1l acts causally upstream of or within response to calcium ion [mutant phenotype: PMID 19073903]
- stc1l acts causally upstream of or within negative regulation of DNA-templated transcription [genetic interaction: PMID 19073903]
- stc1l acts causally upstream of or within negative regulation of gene expression [genetic interaction: PMID 25561895]
- stc1l acts causally upstream of or within regulation of monoatomic ion transmembrane transport [direct assay: PMID 25561895]